Galactosemia III
Source: PathBank, through Pathway Commons. Organism: Homo sapiens.
Genes (8): GALE, GALK1, GALT, GCK, PGM1, UGDH, UGP2, UXS1
Small molecules (16): ADP; ATP; D-glucopyranose 1-phosphate; D-glucopyranose 6-phosphate; NAD(+); NADH; UDP-D-glucose; UDP-alpha-D-galactose; UDP-alpha-D-glucuronic acid; UDP-alpha-D-xylose; UTP; alpha-D-galactose; alpha-D-galactose 1-phosphate; alpha-D-glucose; diphosphate(4-); water
These relations were computed from reaction records, so a cited paper may support only one of the underlying steps.

Network:
GALE catalyses a step that precedes the step catalysed by GALT [PMID 1897530, 2011574, 8198125, 8551426, 9973283, 10801319 and 2 more]; PGM1; UGDH [PMID 9296457, 9737970, 9973283, 10801319, 11117433, 15044486 and 1 more]; UGP2 [PMID 9119383, 11117433].
GALK1 catalyses a step that precedes the step catalysed by GALE; GALT [PMID 1897530, 2011574, 7542884, 8198125, 8551426, 12694189 and 1 more].
GALT catalyses a step that precedes the step catalysed by GALE [PMID 1897530, 2011574, 9973283, 10801319, 15175331, 16385452 and 1 more]; PGM1 [PMID 2533352]; UGDH; UGP2 [PMID 1897530, 2011574, 5348606, 5427280, 8631325].
GCK catalyses a step that precedes the step catalysed by PGM1 [PMID 1871135, 2533352, 4829444, 7150652, 7902568, 8325892 and 8 more].
PGM1 catalyses a step that precedes the step catalysed by GALE, GALT; UGP2 [PMID 2533352, 4829444, 5348606, 5427280, 7902568, 8631325 and 1 more].
UGP2 catalyses a step that precedes the step catalysed by GALE [PMID 9119383, 11117433]; GALT [PMID 1897530, 2011574, 5348606, 5427280, 8198125, 8551426 and 2 more]; UGDH [PMID 5348606, 5427280, 8631325, 9119383, 9296457, 9737970 and 1 more].
UDP-D-glucose is consumed under control of GALE, GALT, UGDH.
Each of water, NAD(+) is consumed under control of UGDH.
ATP is consumed under control of GALK1, GCK.
UTP is consumed under control of UGP2.
D-glucopyranose 1-phosphate is consumed under control of GALE, GALT, PGM1, UGP2.
UDP-alpha-D-glucuronic acid is consumed under control of UXS1.
alpha-D-glucose is consumed under control of GCK [PMID 1502186, 1545870, 1570017, 1871135, 7150652, 8325892 and 8 more].
alpha-D-galactose 1-phosphate is consumed under control of GALE; GALT [PMID 1897530, 2011574, 8198125, 8551426, 23583749].
alpha-D-galactose is consumed under control of GALK1 [PMID 12694189].
D-glucopyranose 6-phosphate is consumed under control of PGM1 [PMID 2533352].
UDP-alpha-D-galactose is consumed under control of GALE, GALT.
UDP-D-glucose is used to produce D-glucopyranose 1-phosphate, NADH, UDP-alpha-D-galactose, UDP-alpha-D-glucuronic acid.
Each of water, NAD(+) is used to produce NADH, UDP-alpha-D-glucuronic acid.
ATP is used to produce ADP, D-glucopyranose 6-phosphate, alpha-D-galactose 1-phosphate.
UTP is used to produce UDP-D-glucose, diphosphate(4-).
D-glucopyranose 1-phosphate is used to produce D-glucopyranose 6-phosphate, UDP-D-glucose, alpha-D-galactose 1-phosphate, diphosphate(4-).
UDP-alpha-D-glucuronic acid is used to produce UDP-alpha-D-xylose.
alpha-D-glucose is used to produce ADP, D-glucopyranose 6-phosphate.
alpha-D-galactose 1-phosphate is used to produce D-glucopyranose 1-phosphate, UDP-alpha-D-galactose.
alpha-D-galactose is used to produce ADP, alpha-D-galactose 1-phosphate.
D-glucopyranose 6-phosphate is used to produce D-glucopyranose 1-phosphate.
UDP-alpha-D-galactose is used to produce UDP-D-glucose, alpha-D-galactose 1-phosphate.
Each of GALE, GALT controls production of D-glucopyranose 1-phosphate, UDP-D-glucose, UDP-alpha-D-galactose, alpha-D-galactose 1-phosphate.
GALK1 controls production of ADP; alpha-D-galactose 1-phosphate [PMID 7542884].
GCK controls production of ADP; D-glucopyranose 6-phosphate [PMID 8325892].
PGM1 controls production of D-glucopyranose 1-phosphate; D-glucopyranose 6-phosphate [PMID 2533352].
UGDH controls production of NADH, UDP-alpha-D-glucuronic acid.
UGP2 controls production of UDP-D-glucose, diphosphate(4-).
UXS1 controls production of UDP-alpha-D-xylose.
UDP-D-glucose reacts with NAD(+), alpha-D-galactose 1-phosphate, water.
water reacts with NAD(+).
ATP reacts with alpha-D-galactose, alpha-D-glucose.
UTP reacts with D-glucopyranose 1-phosphate.
D-glucopyranose 1-phosphate reacts with UDP-alpha-D-galactose.